S-adenosyl-L-methionine biosynthesis in Thermotoga sp. (strain RQ2)

Class: Amino-acid biosynthesis

Sub-pathway: S-adenosyl-L-methionine from L-methionine
Step 1 of 1: S-adenosylmethionine synthase, gene metK (TRQ2_1171), UniProt B1LB17, EC 2.5.1.6
  L-methionine + ATP + H2O = S-adenosyl-L-methionine + phosphate + diphosphate [RHEA:21080]
  Cofactors: Mg(2+), K(+)
  Location: Cytoplasm
  Evidence for the pathway: by sequence model
